1-deoxy-D-xylulose 5-phosphate biosynthesis in Paracidovorax citrulli (strain AAC00-1) (Acidovorax citrulli)

Class: Metabolic intermediate biosynthesis

Sub-pathway: 1-deoxy-D-xylulose 5-phosphate from D-glyceraldehyde 3-phosphate and pyruvate
Step 1 of 1: 1-deoxy-D-xylulose-5-phosphate synthase, gene dxs (Aave_2015), UniProt A1TNR1, EC 2.2.1.7
  D-glyceraldehyde 3-phosphate + pyruvate + H(+) = 1-deoxy-D-xylulose 5-phosphate + CO2 [RHEA:12605]
  Cofactors: Mg(2+), thiamine diphosphate
  Function: Catalyzes the acyloin condensation reaction between C atoms 2 and 3 of pyruvate and glyceraldehyde 3-phosphate to yield 1-deoxy-D-xylulose-5-phosphate (DXP).
  Evidence for the pathway: by sequence model
